chromium hexavalent ion
Mytilus galloprovincialis, Comparative Toxicogenomics Database, MeSH C074702

Chromium hexavalent ion results in increased expression of mRNA:
- C1QA (PMID 21925273)
- ESR2 (PMID 21316074)

Chromium hexavalent ion results in increased activity of protein:
- CAT (PMID 22673405)
- GSR (PMID 21316074)

Chromium hexavalent ion affects the expression of mRNA:
- GSTP1 (PMID 22673405)

Chromium hexavalent ion results in decreased activity of protein:
- LYZ (PMID 21925273)

Chromium hexavalent ion results in decreased expression of mRNA:
- LYZ (PMID 21925273)

Chromium hexavalent ion results in decreased secretion of protein:
- LYZ (PMID 21925273)

Interactions in context:
- chromium hexavalent ion results in increased expression of and results in increased activity of PARP1 protein (PMID 39116916)

Effects on cell and tissue processes:
- chromium hexavalent ion results in increased cell population proliferation, in Testis, Connective Tissue, Goblet Cells (PMID 39116916)
- chromium hexavalent ion results in increased DNA catabolic process, endonucleolytic, in Spermatozoa (PMID 39116916)
- chromium hexavalent ion results in increased leukocyte migration involved in immune response, in Testis (PMID 39116916)
